chlorosalicylate degradation (MetaCyc pathway; reactions matched in BKMS-react)

- Muconate cycloisomerase (EC 5.5.1.1); Chloromuconate cycloisomerase (EC 5.5.1.7): (2R)-2-chloro-2,5-dihydro-5-oxofuran-2-acetate = 3-chloro-cis,cis-muconate
   note: natural substrates
   ids: KEGG R04259; MetaCyc RXN-9892; BRENDA BR265,BS399535
- no enzyme assigned: (2R)-2-chloro-2,5-dihydro-5-oxofuran-2-acetate = protoanemonin + chloride + CO2
   note: natural substrates
   ids: MetaCyc RXN-9869
- maleylacetate reductase (EC 1.3.1.32): 3-oxoadipate + NADP+ = 2-maleylacetate + NADPH + H+
   note: NAD+ (see R02988); natural substrates
   ids: KEGG R02989; MetaCyc MALEYLACETATE-REDUCTASE-RXN; BRENDA BR36814
- maleylacetate reductase (EC 1.3.1.32): 3-oxoadipate + NAD+ = 2-maleylacetate + NADH + H+
   note: NADP+ (see R02989); natural substrates
   ids: KEGG R02988; MetaCyc MALEYLACETATE-REDUCTASE-RXN_WOP; BRENDA BR36814_WOP
- salicylate 1-monooxygenase (EC 1.14.13.1): 4-chlorosalicylate + NADH + O2 = 1,2-dihydroxy-4-chlorobenzene + CO2 + NAD+ + H2O
   note: natural substrates
   ids: MetaCyc RXN-9912; BRENDA BS257945
- salicylate 1-monooxygenase (EC 1.14.13.1): 5-chlorosalicylate + NADH + O2 = 1,2-dihydroxy-5-chlorobenzene + CO2 + NAD+ + H2O
   note: natural substrates
   ids: MetaCyc RXN-9914; BRENDA BS257948
- catechol 1,2-dioxygenase (EC 1.13.11.1);  (EC 1.13.11.M6): 4-chlorocatechol + O2 = (2E,4Z)-3-chlorohexa-2,4-dienedioate
   note: catechol 1,2-dioxygenase; natural substrates
   ids: KEGG R04258; MetaCyc RXN-9870; BRENDA BS260575
- carboxymethylenebutenolidase (EC 3.1.1.45) [Saccharomyces cerevisiae S288C YDL086W; Escherichia coli K-12 ysgA]; no enzyme assigned: 4-chloromuconolactone + H2O = maleylacetate + HCl
   note: natural substrates
   ids: MetaCyc RXN-9913; BRENDA BS398680
Gene names in square brackets are Swiss-Prot proteins with that EC number.